# ZDHHC13
Type: protein
Organism: Homo sapiens
Identifier: Q8IUH4
Protein name: Palmitoyltransferase ZDHHC13

Curated causal relations that act on it:
1. ATR (Serine/threonine-protein kinase ATR) up-regulates the activity of ZDHHC13 by phosphorylation at Ser8 (MEGPGLGsQCRNHSH).
  Evidence (PMID 28869973; Mus musculus, melanocyte): Collectively these results suggest that ZDHHC13 phosphorylation by ATR following UVB irradiation promotes its interaction with MC1R to stimulate MC1R palmitoylation.